1-O-(1Z-alkenyl)-sn-glycero-3-phospho-N-acylethanolamine

SwissLipids class SLM:000748040.
Synonyms: N-acyl-1-[(1Z)-alkenyl]-sn-glycero-3-phosphoethanolamine(1-)
Parent class: Glycerophosphoethanolamine
Formula: C8H13NO7PR2
SMILES: O[C@@H](COP(=O)(OCCNC(*)=O)[O-])CO/C=C\*
ChEBI: CHEBI:140403
Lipid structures in the class: 252